Citric Acid Cycle (SMP0000057, PW000005)

Organism: Homo sapiens
Category: Metabolite Pathway / Metabolic

Description
The citric acid cycle, which is also known as the tricarboxylic acid cycle (TCA cycle) or the Krebs cycle, is a connected series of enzyme-catalyzed chemical reactions of central importance to all aerobic organisms (i.e. organisms that use oxygen for cellular respiration). The citric acid cycle is named after citrate or citric acid, a tricarboxylic acid that is both consumed and regenerated through this pathway. The citric acid cycle was discovered in 1937 by Hans Adolf Krebs while he worked at the University of Sheffield in England (PMID: 16746382). Krebs received the Nobel Prize for his discovery in 1953. Krebs’ extensive work on this pathway is also why the citric acid or TCA cycle is often referred to as the Krebs cycle. Metabolically, the citric acid cycle allows the release of energy (ultimately in the form of ATP) from carbohydrates, fats, and proteins through the oxidation of acetyl-CoA. The citric acid cycle also produces CO2, the precursors for several amino acids (aspartate, asparagine, glutamine, proline) and NADH – all of which are used in other important metabolic pathways, such as amino acid synthesis and oxidative phosphorylation (OxPhos). The net yield of one “turn” of the TCA cycle in terms of energy-containing compounds is one GTP, one FADH2, and three NADH molecules. The NADH molecules are used in oxidative phosphorylation to generate ATP. In eukaryotes, the citric acid cycle occurs in the mitochondrial matrix. In prokaryotes, the citric acid cycle occurs in the cytoplasm. In eukaryotes, the citric acid or TCA cycle has a total of 10 steps that are mediated by 8 different enzymes. Key to the whole cycle is the availability of acetyl-CoA. One of the primary sources of acetyl-CoA is from the breakdown of glucose (and other sugars) by glycolysis. This process generates pyruvate. Pyruvate is decarboxylated by pyruvate dehydrogenase to generate acetyl-CoA. The citric acid cycle begins with acetyl-CoA transferring its two-carbon acetyl group to the four-carbon acceptor compound (oxaloacetate) to form a six-carbon compound (citrate) through the enzyme citrate synthase. The resulting citrate is then converted to cis-aconitate and then isocitrate via the enzyme aconitase. The resulting isocitrate then combines with NAD+ to form oxalosuccinate and NADH, which is then converted into alpha-ketoglutarate (and CO2) through the action of the enzyme known as isocitrate dehydrogenase. The resulting alpha-ketoglutarate combines with NAD+ and CoA-SH to produce succinyl-CoA, NADH, and CO2. This step is mediated by the enzyme alpha-ketoglutarate dehydrogenase. The resulting succinyl-CoA combines with GDP and organic phosphate to produce succinate, CoA-SH, and GTP. This phosphorylation reaction is performed by succinyl-CoA synthase. The resulting succinate then combines with ubiquinone to produce two compounds, fumarate and ubiquinol through the action of the enzyme succinate dehydrogenase. The resulting fumarate is then hydrated by the enzyme known as fumarase to produce malate. The resulting malate is oxidized via NAD+ to produce oxaloacetate and NADH. This oxidation reaction is performed by malate dehydrogenase. The resulting oxaloacetate can then combine with acetyl-CoA and the TCA reaction cycle begins again. Overall, in the citric acid cycle, the starting six-carbon citrate molecule loses two carboxyl groups as CO2, leading to the production of a four-carbon oxaloacetate. The two-carbon acetyl-CoA that is the “fuel” for the TCA cycle can be generated by several metabolic pathways including glucose metabolism, fatty acid oxidation, and the metabolism of amino acids. The overall reaction for the citric acid cycle is as follows: acetyl-CoA + 3 NAD+ + FAD + GDP + P + 2H2O = CoA-SH + 3NADH + FADH2 + 3H+ + GTP + 2CO2. Many molecules in the citric acid cycle serve as key precursors for other molecules needed by cells. The citrate generated via the citric acid cycle can serve as an intermediate for fatty acid synthesis; alpha-ketoglutarate can serve as a precursor for glutamate, proline, and arginine; oxaloacetate can serve as a precursor for aspartate and asparagine; succinyl-CoA can serve as a precursor for porphyrins; and acetyl-CoA can serve as a precursor fatty acids, cholesterol, vitamin D, and various steroid hormones. There are several variations to the citric acid cycle that are known. Interestingly, most of the variation lies with the step involving succinyl-CoA production or conversion. Humans and other animals have two different types of succinyl-CoA synthetases. One produces GTP from GDP, while the other produces ATP from ADP (PMID: 9765291). On the other hand, plants have a succinyl-CoA synthetase that produces ATP (ADP-forming succinyl-CoA synthetase) (Jones RC, Buchanan BB, Gruissem W. (2000). Biochemistry & molecular biology of plants (1st ed.). Rockville, Md: American Society of Plant Physiologists. ISBN 0-943088-39-9.). In certain acetate-producing bacteria, such as Acetobacter aceti, an enzyme known as succinyl-CoA:acetate CoA-transferase performs this conversion (PMID: 18502856) while in Helicobacter pylori succinyl-CoA:acetoacetate CoA-transferase is responsible for this reaction (PMID: 9325289). The citric acid cycle is regulated in a number of ways but the primary mechanism is by product inhibition. For instance, NADH inhibits pyruvate dehydrogenase, isocitrate dehydrogenase, alpha-ketoglutarate dehydrogenase, and citrate synthase. Acetyl-CoA inhibits pyruvate dehydrogenase, while succinyl-CoA inhibits alpha-ketoglutarate dehydrogenase and citrate synthase. Additionally, ATP inhibits citrate synthase and alpha-ketoglutarate dehydrogenase. Calcium is another important regulator of the citric acid cycle. In particular, it activates pyruvate dehydrogenase phosphatase, which then activates pyruvate dehydrogenase. Calcium also activates isocitrate dehydrogenase and alpha-ketoglutarate dehydrogenase (PMID: 171557).

Reactions
1. Transport: Pyruvic acid [Cytosol] => Pyruvic acid [Mitochondrial Matrix]; transporter: Mitochondrial pyruvate carrier 1 (MPC1) in Mitochondrial Matrix
2. Pyruvic acid + Adenosine triphosphate + Hydrogen carbonate => Oxalacetic acid + Phosphate + Adenosine diphosphate; catalyst: Pyruvate carboxylase, mitochondrial (PC); EC 6.4.1.1; in Mitochondrial Matrix
3. Pyruvic acid + Coenzyme A + NAD => Acetyl-CoA + Carbon dioxide + NADH; catalyst: Pyruvate dehydrogenase complex (DLAT, PDHB, DLD, PDHA1); EC 1.2.4.1; in Mitochondrial Matrix
4. Acetyl-CoA + Water + Oxalacetic acid => Coenzyme A + Citric acid; catalyst: Citrate synthase, mitochondrial (CS); EC 2.3.3.1; in Mitochondrial Matrix
5. Citric acid <=> Water + cis-Aconitic acid; catalyst: Aconitate hydratase, mitochondrial (ACO2); EC 4.2.1.3; in Mitochondrion
6. Water + cis-Aconitic acid <=> Isocitric acid; catalyst: Aconitate hydratase, mitochondrial (ACO2); EC 4.2.1.3; in Mitochondrion
7. Isocitric acid + NAD => Carbon dioxide + Oxoglutaric acid + NADH + Hydrogen Ion; catalyst: Isocitrate dehydrogenase (IDH3G, IDH3B, IDH3A); EC 1.1.1.41; in Mitochondrial Matrix
8. Coenzyme A + Oxoglutaric acid + NAD => Succinyl-CoA + Carbon dioxide + NADH + Hydrogen Ion; catalyst: Oxoglutarate dehydrogenase complex (DHTKD1, DLST, DLD); EC 1.2.4.2; in Mitochondrial Matrix
9. Succinyl-CoA + Phosphate + Guanosine diphosphate <=> Succinic acid + Coenzyme A + Guanosine triphosphate; catalyst: Succinyl-CoA ligase (SUCLG2, SUCLG1); in Mitochondrial Matrix
10. Coenzyme Q10 + Succinic acid + FAD <=> Fumaric acid + FADH + QH2; catalyst: Succinate dehydrogenase (SDHC, SDHB, SDHD, SDHA); EC 1.3.5.1; in Mitochondrial Inner Membrane
11. L-Malic acid + NAD <=> Oxalacetic acid + NADH + Hydrogen Ion; catalyst: Malate dehydrogenase, cytoplasmic (MDH1); in Mitochondrial Matrix
12. L-Malic acid <=> Fumaric acid + Water; catalyst: Fumarate hydratase, mitochondrial (FH); EC 4.2.1.2; in Mitochondrial Matrix

Linked pathways
Glutamate Metabolism (SMP0000072) via Oxoglutaric acid; Ketone Body Metabolism (SMP0000071) via Acetyl-CoA; Valine, Leucine, and Isoleucine Degradation (SMP0000032) via Acetyl-CoA; Oxidation of Branched-Chain Fatty Acids (SMP0000030) via Acetyl-CoA; Lysine Degradation (SMP0000037) via Acetyl-CoA; Glycolysis (SMP0000040) via Pyruvic acid; Alanine Metabolism (SMP0000055) via Oxalacetic acid, Oxoglutaric acid; Fatty Acid Metabolism (SMP0000051) via Acetyl-CoA; Urea Cycle (SMP0000059) via Fumaric acid; Aspartate Metabolism (SMP0000067) via Oxalacetic acid, Fumaric acid; Tryptophan Metabolism (SMP0000063) via Acetyl-CoA; Pyruvate Metabolism (SMP0000060) via Pyruvic acid, Oxalacetic acid, Acetyl-CoA; Mitochondrial Electron Transport Chain (SMP0000355) via FADH; Malate-Aspartate Shuttle (SMP0000129) via Oxalacetic acid, Oxoglutaric acid; Gluconeogenesis (SMP0000128) via Oxalacetic acid, Oxoglutaric acid, Pyruvic acid; Tyrosine Metabolism (SMP0000006) via Fumaric acid; Glucose-Alanine Cycle (SMP0000127) via Oxoglutaric acid; Propanoate Metabolism (SMP0000016) via Acetyl-CoA, Succinic acid; Arginine and Proline Metabolism (SMP0000020) via Fumaric acid

Proteins
Mitochondrial pyruvate carrier 1 (MPC1, Q9Y5U8); Succinate dehydrogenase [ubiquinone] flavoprotein subunit, mitochondrial (SDHA, P31040); Succinate dehydrogenase [ubiquinone] cytochrome b small subunit, mitochondrial (SDHD, O14521); Succinate dehydrogenase cytochrome b560 subunit, mitochondrial (SDHC, Q99643); Pyruvate dehydrogenase E1 component subunit beta, mitochondrial (PDHB, P11177); Pyruvate carboxylase, mitochondrial (PC, P11498); Aconitate hydratase, mitochondrial (ACO2, Q99798); Dihydrolipoyllysine-residue succinyltransferase component of 2-oxoglutarate dehydrogenase complex, mitochondrial (DLST, P36957); Succinyl-CoA ligase [GDP-forming] subunit beta, mitochondrial (SUCLG2, Q96I99); Succinyl-CoA ligase [ADP/GDP-forming] subunit alpha, mitochondrial (SUCLG1, P53597); Isocitrate dehydrogenase [NAD] subunit alpha, mitochondrial (IDH3A, P50213); Isocitrate dehydrogenase [NAD] subunit gamma, mitochondrial (IDH3G, P51553); Isocitrate dehydrogenase [NAD] subunit beta, mitochondrial (IDH3B, O43837); Fumarate hydratase, mitochondrial (FH, P07954); Malate dehydrogenase, cytoplasmic (MDH1, P40925); Probable 2-oxoglutarate dehydrogenase E1 component DHKTD1, mitochondrial (DHTKD1, Q96HY7); Pyruvate dehydrogenase E1 component subunit alpha, somatic form, mitochondrial (PDHA1, P08559); Citrate synthase, mitochondrial (CS, O75390); Dihydrolipoyllysine-residue acetyltransferase component of pyruvate dehydrogenase complex, mitochondrial (DLAT, P10515); Dihydrolipoyl dehydrogenase, mitochondrial (DLD, P09622); Succinate dehydrogenase [ubiquinone] iron-sulfur subunit, mitochondrial (SDHB, P21912)

Metabolites
Acetyl-CoA; Adenosine diphosphate; Adenosine triphosphate; Carbon dioxide; Citric acid; Coenzyme A; Coenzyme Q10; FAD; FADH; Fumaric acid; Guanosine diphosphate; Guanosine triphosphate; Hydrogen Ion; Hydrogen carbonate; Isocitric acid; L-Malic acid; NAD; NADH; Oxalacetic acid; Oxoglutaric acid; Phosphate; Pyruvic acid; QH2; Succinic acid; Succinyl-CoA; Water; cis-Aconitic acid

References
PMID 16746382, PMID 9765291